Map4k1 (MGI:MGI:1346882)
GO-CAM causal activity model. Organism: Mus musculus.

Annotated activities:
- Map4k1 has protein binding; input Grap2 [PMID 15100220]